A pathway in Mus musculus.

Steps of the pathway (the order is not curated; it follows the arrows of the diagram):
1. [Fatty Acid Biosynthesis] -> Fatty acyl CoA (dashed line)
2. Fatty acyl CoA -> acyldihydroxyacetonephosphate (catalysed by (Agps, Gnpat))
3. acyldihydroxyacetonephosphate -> Lysophosphatic Acid (catalysed by AYR1)
4. Lysophosphatic Acid -> Phosphatic acid (catalysed by (Agpat2, Agpat5, Agpat4, Agpat1, Agpat3))
5. Phosphatic acid -> Diacylglycerol (catalysed by (Ppap2c (Plpp2), Ppap2b (Plpp3), Ppap2a (Plpp1)))
6. Diacylglycerol -> Triacylglycerol (catalysed by (Dgat2, Dgat1))
7. Triacylglycerol -> (Lipc, Pnpla2, Lipe, Lpl, Lipf)
8. (Lipc, Pnpla2, Lipe, Lpl, Lipf) -> Monoacylglycerol (dashed line)
9. Monoacylglycerol -> Diacylglycerol (catalysed by (Mogat2, Mogat1, Mogat3))
10. Glycerol -> Glycerol-3-phosphate (catalysed by (Gyk (Gk), Gk2))
11. Glycerol-3-phosphate -> Lysophosphatic Acid
12. Dihydroxyacetone phosphate -> acyldihydroxyacetonephosphate (catalysed by (Agps, Gnpat))
13. Dihydroxyacetonephosphate -> Glycerol-3-phosphate (catalysed by Gpd1)
14. [Fatty Acid Biosynthesis] -> Fatty Acyl CoA (dashed line)
15. Fatty Acyl CoA -> Lysophosphatic Acid (catalysed by Gpam)
16. Fatty Acyl CoA -> Triacylglycerol (catalysed by (Dgat2, Dgat1))

Gene products (23): Lipc, Gpd1, Agpat2, Gpam, Pnpla2, Dgat2, Agps, Lipe, Lpl, Mogat2, Agpat5, Mogat1, Agpat4, Plpp2, Gnpat, Lipf, Dgat1, Gk, Plpp3, Gk2, Plpp1, Agpat1, Agpat3

Small molecules: Phosphatic acid, Glycerol, acyldihydroxyacetonephosphate, Fatty acyl CoA, Dihydroxyacetonephosphate, Fatty Acyl CoA, Lysophosphatic Acid, Dihydroxyacetone phosphate, Glycerol-3-phosphate

This is the pathway: Triacylglyceride synthesis
Organism: Mus musculus. WikiPathways WP386.
Classified as: triacylglycerol biosynthetic pathway

Linked pathways: Fatty Acid Biosynthesis
Diagram labels: Only 1 of these enzymes is needed; Degradation; Path